Pathway figure: CCL1/CCR8, CCL3/CCR5, CXCL6/CXCR2, and CXCL12/ CXCR4 axes in esophageal squamous cell carcinoma
Paper: Chemokines and Their Receptors: Predictors of Therapeutic Potential in Tumor Microenvironment on Esophageal Cancer. Cong-Gai Huang, et al. Dig Dis Sci. 2024 Apr 5;69(5). PMC11098888, F4
Text mining of the figure suggests these Homo sapiens genes: CCR5, CCL3, CXCR2, CXCL6, CXCR4, CXCL12, CCR8, CCL1, GAL, SRC, PTEN, RHO

Caption: Schematic model of the CCL1/CCR8, CCL3/CCR5, CXCL6/CXCR2, and CXCL12/ CXCR4 axes in esophageal squamous cell carcinoma. CCL1 binds to the receptor CCR8 on cancer cells, and CCL1/CCR8 interaction promotes cancer cell migration and inhibits cancer cell apoptosis by activating Akt signaling pathway. CCL3 promotes tumor progression and poor prognosis in esophageal squamous cell carcinoma patients by binding to CCR5 on esophageal squamous cell carcinoma cells, activating the PI3K/AKT and MEK/ERK pathways, and promoting cell proliferation, migration, and angiogenesis. CXCL6 enhances transcription by activating the STAT3 pathway and enhances the growth and metastasis of esophageal squamous cell carcinoma cells. CXCL12/CXCR4 is one of the main mechanisms that esophageal squamous cell carcinoma cells transfer through ERK1/2 signaling pathway
